The proposed model for the scaffolding role of the IQ3 motif in IQGAP1 towards the PI3K-Akt pathway
The Specificity of EGF-Stimulated IQGAP1 Scaffold Towards the PI3K-Akt Pathway is Defined by the IQ3 motif. Mo Chen, et al. Sci Rep. 2019;9:9126. PMC6591252, F8

The proposed model for the scaffolding role of the IQ3 motif in IQGAP1 towards the PI3K-Akt pathway. The wild-type IQGAP1 provides a molecular platform for the assembly of the PI3K-Akt pathway components into proximity for concerted and efficient generation of the PI3,4,5P3 lipid messenger and activation of Akt upon agonist stimulation, promoting cellular processes related to cancer, such as proliferation, migration, and invasion. The IQ3 motif mediates the binding of PIPKIα and partial binding of PI3K (p85α) to IQGAP1. Deletion of the IQ3 motif in IQGAP1 sustains the interaction with EGFR and ERK but losses the PIPKIα binding and reduces PI3K (p85α) association, which turn off the pipeline for PI3,4,5P3 generation and Akt activation, leading to the blockade of cell proliferation, migration, and invasion.

Text mining of the figure suggests these Homo sapiens genes: EGFR, EGF, PDK1, IQGAP1
